MNXR162427: Pyoverdine maduration I

Reaction: Ferribactin Pputida KT2440 specific = Pyoverdine precursor I
Not balanced or not checked.
Compounds:
- Ferribactin Pputida KT2440 specific (MNXM1092967; biggM:fbac_kt)
- Pyoverdine precursor I (MNXM1094076; biggM:pvdiq)

The same reaction in each source database:
- BiGG PYOVDM1 (Pyoverdine maduration I): Pyoverdine precursor I = Ferribactin  Pputida KT2440 specific
